nitrite + A + H2O = nitrate + AH2
Rhea reaction RHEA:21068

Left side:
- nitrite: CHEBI:16301; formula NO2, charge -1; SMILES O=N[O-]
- A [hydrogen acceptor]: CHEBI:13193; formula R, charge 0; SMILES *
- H2O [water]: CHEBI:15377; formula H2O, charge 0; SMILES O
Right side:
- nitrate: CHEBI:17632; formula NO3, charge -1; SMILES O=[N+]([O-])[O-]
- AH2 [hydrogen donor]: CHEBI:17499; formula H2R, charge 0; SMILES [H]*[H]
Reaction SMILES (left to right): O=N[O-].*.[H]O[H]>>O=[N+]([O-])[O-].[H]*[H]
Status: approved, chemically balanced.
Gene Ontology function: GO:0008940 nitrate reductase activity
Cross-references: KEGG R00798
General form of 5 reaction(s):
- 2 Fe(II)-[cytochrome] + nitrate + 2 H(+) = 2 Fe(III)-[cytochrome] + nitrite + H2O (RHEA:12909)
- nitrite + NAD(+) + H2O = nitrate + NADH + H(+) (RHEA:17913)
- nitrite + NADP(+) + H2O = nitrate + NADPH + H(+) (RHEA:19061)
- nitrite + 2 oxidized [2Fe-2S]-[ferredoxin] + H2O = nitrate + 2 reduced [2Fe-2S]-[ferredoxin] + 2 H(+) (RHEA:21828)
- nitrate + a quinol = a quinone + nitrite + H2O (RHEA:56144)

Literature: PMID:16887508, PMID:4762405, PMID:9367852, PMID:15342113, PMID:4316095
